EC 1.14.13.22: cyclohexanone monooxygenase (BRENDA) (part 1 of 5)
Synonyms: Bpro_556, CAMO, CHMO, ChnB, chnB protein, chnB1 protein, CMO, cycloalkaone monooxygenase, cyclohexanone 1, 2-mono-oxygenase, cyclohexanone mono-oxygenase, cyclohexanone monooxygenase, cyclohexanone oxygenase, cyclohexanone:NADPH:oxygen oxidoreductase (lactone-forming), oxygenase, cyclohexanone mono-
BRENDA pathways: cyclohexanol degradation
KEGG pathways: Microbial metabolism in diverse environments
MetaCyc pathways: cyclohexanol degradation

Protein in Acinetobacter sp.: NCIB 9871 [Trudgill 1990, Abril 1989, Manstein 1988, Latham 1987, Latham 1986a, Latham 1986b, Branchaud 1985, Schwab 1983, Ryerson 1982, Light 1982, Donoghue 1976, Walsh 1983, Colonna 1997, Chen 1999, Sheng 2001, Pasta 1995, Carrea 1992, Chen 1988, Cheesman 2003]; chnB (Q9R2F5) (NCIB 9871) [Cheesman 2001, Kneller 2001]; studied in [Mihovilovic 2006]; chnB (Q9R2F5) [Kohl 2018]; chnB (P12015) [Fordwour 2018, Li 2021, Maxel 2020, Hu 2019]
Reaction and mechanism in Acinetobacter sp.: cyclohexanone + NADPH + H+ + O2 = hexano-6-lactone + NADP+ + H2O (ter-ter mechanism) [Trudgill 1990]; cyclohexanone + NADPH + H+ + O2 = hexano-6-lactone + NADP+ + H2O (a stable 4a-hydroperoxy-flavin carries out a nucleophilic attack on the ketone) [Trudgill 1990]; cyclohexanone + NADPH + H+ + O2 = hexano-6-lactone + NADP+ + H2O (general mechanistic scheme) [Abril 1989, Branchaud 1985]; cyclohexanone + NADPH + H+ + O2 = hexano-6-lactone + NADP+ + H2O (regioselectivity) [Abril 1989, Schwab 1983]; cyclohexanone + NADPH + H+ + O2 = hexano-6-lactone + NADP+ + H2O (re-side specificity of cofactor binding, stereochemistry) [Manstein 1988]; cyclohexanone + NADPH + H+ + O2 = hexano-6-lactone + NADP+ + H2O (stereochemistry) [Schwab 1983]; cyclohexanone + NADPH + H+ + O2 = hexano-6-lactone + NADP+ + H2O (mechanistic study) [Schwab 1983, Ryerson 1982, Walsh 1983]; cyclohexanone + NADPH + H+ + O2 = hexano-6-lactone + NADP+ + H2O (enantioselectivity) [Schwab 1983, Chen 1999]; cyclohexanone + NADPH + H+ + O2 = hexano-6-lactone + NADP+ + H2O (reaction mechanism) [Ryerson 1982, Sheng 2001]; cyclohexanone + NADPH + H+ + O2 = hexano-6-lactone + NADP+ + H2O (kinetic studies) [Sheng 2001]; cyclohexanone + NADPH + H+ + O2 = hexano-6-lactone + NADP+ + H2O (stereochemistry and enantioselectivity of the oxidation reaction depends strongly on the structure and stereochemistry of the substrates) [Pasta 1995, Carrea 1992]
Natural substrates and products in Acinetobacter sp.: cyclohexanone + NADPH + O2 -> 1-oxa-2-oxocycloheptane + NADP+ + H2O (enzyme plays an important role in degradation of keto-compounds by microorganisms) [Trudgill 1990]; (S)-dithiane sulfoxide + NADPH + O2 -> ? (recombinant enzyme in E. coli or Saccharomyces cerevisiae) [Chen 1999]; dithiane + NADPH + H+ + O2 -> (R)-dithiane sulfoxide + NADP+ + H2O (recombinant enzyme in E. coli or Saccharomyces cerevisiae) [Chen 1999]; methyl phenyl sulfide + NADPH + H+ + O2 -> (R)-methyl phenyl sulfoxide + NADP+ + H2O (recombinant enzyme in E. coli or Saccharomyces cerevisiae) [Chen 1999]; production of optically pure sulfoxides by biotransformation in whole cell systems of several sulfides, dithianes and dithiolanes [Chen 1999]; n-butyl methyl sulfide + NADPH + O2 -> ? (recombinant enzyme in E. coli or Saccharomyces cerevisiae) [Chen 1999]; tert-butyl methyl sulfide + NADPH + O2 -> ? (recombinant enzyme in E. coli or Saccharomyces cerevisiae) [Chen 1999]; cyclohexanone + NADPH + O2 -> hexano-6-lactone + NADP+ + H2O [Cheesman 2003, Mihovilovic 2006]; 4-hydroxy-cyclohexanone + NADPH + O2 -> 4-hydroxy-hexano-6-lactone + NADP+ + H2O [Mihovilovic 2006]
Substrates and products in Acinetobacter sp.: (+)-camphor + NADPH + O2 -> ? [Trudgill 1990, Abril 1989, Donoghue 1976]; 2-methylcyclohexanone + NADPH + O2 -> 1-oxa-2-oxo-3-methylcycloheptane + NADP+ + H2O [Trudgill 1990, Schwab 1983, Donoghue 1976, Walsh 1983]; 4-methylcyclohexanone + NADPH + O2 -> 1-oxa-2-oxo-5-methylcycloheptane + NADP+ + H2O [Trudgill 1990, Latham 1987, Donoghue 1976]; cyclobutanone + NADPH + O2 -> 1-oxa-2-oxo-cyclopentane + NADP+ + H2O [Trudgill 1990, Donoghue 1976, Walsh 1983]; cycloheptanone + NADPH + O2 -> 1-oxa-2-oxo-cyclooctane + NADP+ + H2O [Trudgill 1990, Donoghue 1976, Walsh 1983]; cyclohexanone + NADPH + O2 -> 6-hexanolide + NADP+ + H2O (product: product: epsilon-caprolactone i.e. 1-oxa-2-oxocycloheptane) [Trudgill 1990, Ryerson 1982, Donoghue 1976, Cheesman 2001]; cyclooctanone + NADPH + O2 -> 1-oxa-2-oxo-cyclononane + NADP+ + H2O [Trudgill 1990, Donoghue 1976, Walsh 1983]; cyclopentanone + NADPH + O2 -> 1-oxa-2-oxo-cyclohexane + NADP+ + H2O [Trudgill 1990, Donoghue 1976, Walsh 1983]; dihydrocarvone + NADPH + O2 -> ? [Trudgill 1990, Donoghue 1976]; absolutely specific for NADPH as electron donor [Trudgill 1990]; norcamphor + NADPH + O2 -> ? [Trudgill 1990, Donoghue 1976]; (+)-dihydrocarvone + NADPH + O2 -> ? [Abril 1989, Donoghue 1976]; 2-norbornanone + NADPH + O2 -> ? [Abril 1989]; 2-phenylcyclohexanone + NADPH + O2 -> 1-oxa-2-oxo-3-phenylcycloheptane + NADP+ + H2O (slight) [Abril 1989]; 4-tert-butylcyclohexanone + NADPH + O2 -> 1-oxa-2-oxo-5-tert-butylcycloheptane + NADP+ + H2O (slight) [Abril 1989]; cyclohexan-1,4-dione + NADPH + O2 -> 1-oxa-2,5-dioxo-cycloheptane + NADP+ + H2O [Abril 1989]; cyclohexanone + NADPH + O2 -> 6-hexanolide + NADP+ + H2O [Abril 1989, Latham 1987, Branchaud 1985, Schwab 1983, Light 1982, Pasta 1995, Carrea 1992]; D-fenchone + NADPH + O2 -> ? [Abril 1989]; syn-7-benzyloxymethyl-2-norbonen-5-one + NADPH + O2 -> ? [Abril 1989]; 2-thiacyclohexanone + NADPH + O2 -> 1-oxa-2-oxo-3-thiacycloheptane + NADP+ + H2O (substrate inactivates enzyme after a few turnovers) [Latham 1987]; 3-thiacyclohexanone + NADPH + H+ + O2 <=> ? [Latham 1987]; 4-thiacyclohexanone + NADPH + H+ + O2 <=> ? [Latham 1987]; delta-thiovalerolactone + NADPH + O2 => ? (substrate inactivates enzyme after a few turnovers) [Latham 1987]; epsilon-thiocaprolactone + NADPH + O2 => ? (substrate inactivates enzyme after a few turnovers) [Latham 1987]; ethylene monothiocarbonate + NADPH + O2 -> ? (substrate inactivates enzyme after a few turnovers) [Latham 1987]
Substrates and products in Acinetobacter sp.: ethylene monothiocarbonate + NADPH + O2 => ? (substrate inactivates enzyme after a few turnovers) [Latham 1987]; gamma-thiobutyrolactone + NADPH + O2 => ? (substrate inactivates enzyme after a few turnovers) [Latham 1987]; S-gamma-thiobutyrolactone + NADPH + O2 -> ? (substrate irreversibly inactivates enzyme after a few turnovers) [Latham 1987]; thiane + NADPH + O2 -> ? [Latham 1987, Branchaud 1985, Ryerson 1982]; 2-methylcyclohexyl boronic acid + NADPH + O2 -> 2-methylcyclohexanol + BO3- + NADP+ + H2O (racemic substrate) [Latham 1986a]; peroxide-like oxidation catalyzed [Latham 1986a]; ability to convert aryl and alkyl boronic acids into phenols and alcohols, racemic 2-methylcyclohexyl boronic acid is processed to 2-methylcyclohexanol [Latham 1986a]; cis-hex-2-enyl phenyl selenide + NADPH + O2 -> ? [Latham 1986b]; oxidation of propargylic and allylic selenides [Latham 1986b]; phenyl propargyl selenide + NADPH + O2 -> ? [Latham 1986b]; trans-hex-2-enyl phenyl selenide + NADPH + O2 -> ? [Latham 1986b]; 1-phenyl-2-propanone + NADPH + O2 -> ? [Branchaud 1985]; 2-phenyl-1-ethanal + NADPH + O2 -> ? [Branchaud 1985]; butanal + NADPH + O2 -> ? [Branchaud 1985]; ethyl p-tolyl sulfide + NADPH + O2 -> (S)-ethyl p-tolyl sulfoxide + NADP+ + H2O [Branchaud 1985, Light 1982, Carrea 1992]; iodide + NADPH + O2 -> ? [Branchaud 1985]; n-butylboronic acid + NADPH + O2 -> n-butanol + BO3- + NADP+ + H2O [Branchaud 1985]; n-octylboronic acid + NADPH + O2 -> n-octanol + BO3- + NADP+ + H2O [Branchaud 1985]; phenyl allyl selenide + NADPH + O2 -> ? [Branchaud 1985]; phenyl allyl sulfide + NADPH + O2 -> ? [Branchaud 1985]; phenyl methyl selenide + NADPH + O2 -> ? [Branchaud 1985]; phenylboronic acid + NADPH + O2 -> phenol + BO3- + NADP+ + H2O [Branchaud 1985]; thiane sulfoxide + NADPH + O2 -> ? [Branchaud 1985]; triethylphosphite + NADPH + O2 -> ? [Branchaud 1985]; 2-hydroxycyclohexanone + NADPH + O2 -> 1-oxa-2-oxo-3-hydroxycycloheptane + NADP+ + H2O [Donoghue 1976, Walsh 1983]; 4-hydroxycyclohexanone + NADPH + O2 -> 1-oxa-2-oxo-5-hydroxycycloheptane + NADP+ + H2O [Donoghue 1976]; cuprizone + NADPH + O2 -> ? [Donoghue 1976]; cyclohexan-1,2-dione + NADPH + O2 -> 1-oxa-2,3-dioxo-cycloheptane + NADP+ + H2O [Donoghue 1976]; 2-hydroxyethyl methyl sulfide + NADPH + O2 -> 2-hydroxyethyl methyl sulfoxide + NADP+ + H2O [Colonna 1997]; allyl methyl sulfide + NADPH + O2 -> ? [Colonna 1997]; cyclohexyl methyl sulfide + NADPH + O2 -> cyclohexyl methyl sulfoxide + NADP+ + H2O [Colonna 1997]
Substrates and products in Acinetobacter sp.: cyclopentyl methyl sulfide + NADPH + O2 -> cyclopentyl methyl sulfoxide + NADP+ + H2O [Colonna 1997]; isopropyl methyl sulfide + NADPH + O2 -> ? [Colonna 1997]; methyl phenyl sulfide + NADPH + H+ + O2 -> (R)-methyl phenyl sulfoxide + NADP+ + H2O [Colonna 1997]; high enantioselectivity in oxidation of sulfides [Colonna 1997, Pasta 1995, Carrea 1992]; octyl methyl sulfide + NADPH + O2 -> ? [Colonna 1997]; tert-butyl ethyl sulfide + NADPH + O2 -> ? (low activity) [Colonna 1997]; tert-butyl methyl sulfide + NADPH + O2 -> ? [Colonna 1997]; tert-butyl vinyl sulfide + NADPH + O2 -> ? [Colonna 1997]; cyclohexanone + NADPH + O2 -> 6-hexanolide + NADP+ + H2O (activity limited to cyclic ketones; product: product: epsilon-caprolactone i.e. 1-oxa-2-oxocycloheptane) [Sheng 2001]; 2-phenylethyl methyl sulfide + NADPH + O2 -> 2-phenylethyl methyl sulfoxide [Pasta 1995]; 2-phenylpropyl methyl sulfide + NADPH + O2 -> 2-phenylpropyl methyl sulfoxide [Pasta 1995]; active with benzyl alkyl sulfides with alkyl groups from methyl to hexyl and para-alkylbenzyl groups from methyl to butyl [Pasta 1995]; active with diverse alkyl aryl sulfides, dialkyl sulfides and dialkyldisulfides [Carrea 1992]; 4-hydroxy-cyclohexanone + NADPH + O2 -> 4-hydroxy-hexano-6-lactone + NADP+ + H2O (an enantioselective Baeyer-Villiger oxidation) [Mihovilovic 2006]; substrate specificity and enantioselectivity of wild-type and mutant enzymes, overview [Mihovilovic 2006]; cyclohexanone + NADPH + H+ + O2 -> hexano-6-lactone + NADP+ + H2O [Fordwour 2018, Maxel 2020]; pyrmetazole + NADPH + H+ + O2 -> pyrmetazole (S)-sulfoxide + NADP+ + H2O [Li 2021]; 4-(3-fluorophenyl)cyclohexanone + NADPH + H+ + O2 -> 4-(3-fluorophenyl)hexano-6-lactone + NADP+ + H2O [Hu 2019]; 4-(3-methylphenyl)cyclohexanone + NADPH + H+ + O2 -> 4-(3-methylphenyl)hexano-6-lactone + NADP+ + H2O [Hu 2019]; 4-(4-chlorophenyl)cyclohexanone + NADPH + H+ + O2 -> 4-(4-chlorophenyl)hexano-6-lactone + NADP+ + H2O [Hu 2019]; 4-(4-fluorophenyl)cyclohexanone + NADPH + H+ + O2 -> 4-(4-fluorophenyl)hexano-6-lactone + NADP+ + H2O [Hu 2019]; 4-(4-methoxyhenyl)cyclohexanone + NADPH + H+ + O2 -> 4-(4-methoxyphenyl)hexano-6-lactone + NADP+ + H2O [Hu 2019]; 4-(4-methylphenyl)cyclohexanone + NADPH + H+ + O2 -> 4-(4-methylphenyl)hexano-6-lactone + NADP+ + H2O [Hu 2019]; 4-ethylcyclohexanone + NADPH + H+ + O2 -> 4-ethylhexano-6-lactone + NADP+ + H2O [Hu 2019]; 4-methylcyclohexanone + NADPH + H+ + O2 -> 4-methylhexano-6-lactone + NADP+ + H2O [Hu 2019]
Substrates and products in Acinetobacter sp.: 4-pentylcyclohexanone + NADPH + H+ + O2 -> 4-pentylhexano-6-lactone + NADP+ + H2O [Hu 2019]; 4-phenylcyclohexanone + NADPH + H+ + O2 -> 4-phenylhexano-6-lactone + NADP+ + H2O [Hu 2019]; 4-propylcyclohexanone + NADPH + H+ + O2 -> 4-propylhexano-6-lactone + NADP+ + H2O [Hu 2019]
Cofactors in Acinetobacter sp.: 6-Methyl-FAD (reactivates apoenzyme) [Trudgill 1990]; 9-Aza-FAD (reactivates apoenzyme) [Trudgill 1990, Ryerson 1982]; FAD [Trudgill 1990, Abril 1989, Branchaud 1985, Light 1982, Walsh 1983, Sheng 2001, Cheesman 2001, Cheesman 2003]; NADPH (electron donor) [Trudgill 1990, Abril 1989]; NADPH (absolutely specific for NADPH as electron donor) [Trudgill 1990]; enzyme forms stable complex with 8-hydroxy-5-deazaflavin which reacts with oxidized 3-acetylpyridine adenine dinucleotide phosphate [Manstein 1988]; NADPH [Manstein 1988, Latham 1987, Latham 1986a, Latham 1986b, Branchaud 1985, Schwab 1983, Ryerson 1982, Light 1982, Donoghue 1976, Walsh 1983, Colonna 1997, Chen 1999, Sheng 2001, Cheesman 2001, Chen 1988, Cheesman 2003, Mihovilovic 2006]; FAD (enzyme-bound FAD-4a-OOH is the actual oxygenation reagent) [Latham 1986a]; 1-deaza-FAD (reactivates apoenzyme) [Ryerson 1982]; FAD (reactivates apoenzyme) [Ryerson 1982, Donoghue 1976]; FMN (no activity with) [Donoghue 1976]
Metals and ions in Acinetobacter sp.: Iron (iron-hem dependent enzyme) [Colonna 1997]
Activators (+) in Acinetobacter sp.: 7-Chloro-8-demethyl-FAD (reactivates apoenzyme) [Trudgill 1990, Ryerson 1982]
Inhibitors (-) in Acinetobacter sp.: 5,5'-dithiobis(2-nitrobenzoate) [Trudgill 1990, Donoghue 1976]; 5-deaza-FAD (competitive) [Trudgill 1990, Ryerson 1982]; p-hydroxymercuribenzoate [Trudgill 1990, Donoghue 1976]; 2-Thiacyclohexanone (substrate inactivates enzyme after a few turnovers) [Latham 1987]; 2-Thiocyclohexanone [Latham 1987]; delta-thiovalerolactone (substrate inactivates enzyme after a few turnovers) [Latham 1987]; ethylene monothiocarbonate (substrate inactivates enzyme after a few turnovers) [Latham 1987]; inactivation mechanism [Latham 1987]; S-gamma-Thiobutyrolactone (substrate inactivates enzyme after a few turnovers) [Latham 1987]; NADP+ (competitive against NADPH) [Ryerson 1982, Sheng 2001]; Bathocuproine (slight inhibition) [Donoghue 1976]; EDTA [Donoghue 1976]; iodoacetamide [Donoghue 1976]; NADPH protects against sulfhydryl active agents [Donoghue 1976]; diethyl dicarbonate (complete inhibition) [Cheesman 2003]
Ki in Acinetobacter sp.: 0.062 mM for 5-deaza-FAD [Trudgill 1990, Ryerson 1982]; 2 mM for ethylene monothiocarbonate [Latham 1987]; 2 mM for S-gamma-Thiobutyrolactone [Latham 1987]; 2 mM for 2-Thiocyclohexanone [Latham 1987]; 2.9 mM for delta-thiovalerolactone [Latham 1987]; 0.038 mM for NADP+ [Ryerson 1982]; 0.038 mM for NADP+ (pH 9.0, 25°C) [Sheng 2001]
KM in Acinetobacter sp.: 0.004 mM for cyclohexanone [Trudgill 1990]; 0.02 mM for NADPH [Trudgill 1990, Ryerson 1982]; 3.6 mM for Cyclopentanone [Trudgill 1990, Donoghue 1976]; 0.006 mM for cyclohexanone [Latham 1987, Branchaud 1985, Donoghue 1976]; 0.01 mM for 3-thiacyclohexanone (substrate inactivates enzyme after a few turnovers) [Latham 1987]; 0.016 mM for 4-methylcyclohexanone (substrate inactivates enzyme after a few turnovers) [Latham 1987]; 0.021 mM for 4-thiacyclohexanone [Latham 1987]; 0.024 mM for Thiane (substrate inactivates enzyme after a few turnovers) [Latham 1987]; 0.07 mM for 2-methylcyclohexyl boronic acid [Latham 1986a]; 0.0068 mM for trans-hex-2-enyl phenyl selenide [Latham 1986b]; 0.0096 mM for cis-hex-2-enyl phenyl selenide [Latham 1986b]; 0.128 mM for phenyl propargyl selenide [Latham 1986b]; 0.0025 mM for n-Octylboronic acid [Branchaud 1985]; 0.009 mM for n-Butylboronic acid [Branchaud 1985]; 0.024 mM for Thiane [Branchaud 1985, Ryerson 1982]; 0.025 mM for Butanal [Branchaud 1985]; 0.03 mM for Phenyl allyl selenide [Branchaud 1985]; 0.043 mM for phenylboronic acid [Branchaud 1985]; 0.044 mM for Phenyl methyl selenide [Branchaud 1985]; 0.11 mM for Phenyl allyl sulfide [Branchaud 1985]; 0.178 mM for Thiane sulfoxide [Branchaud 1985]; 0.22 mM for ethyl p-tolyl sulfide [Branchaud 1985]; 0.33 mM for 1-Phenyl-2-propanone [Branchaud 1985]; 0.35 mM for 2-Phenyl-1-ethanal [Branchaud 1985]; 0.36 mM for triethyl phosphite [Branchaud 1985]; 2.5 mM for Iodide [Branchaud 1985]; 0.1 mM for O2 (below) [Ryerson 1982]; 0.0035 mM for Cuprizone [Donoghue 1976]; 0.009 mM for 4-methylcyclohexanone [Donoghue 1976]; 0.0112 mM for 2-Hydroxycyclohexanone [Donoghue 1976]; 0.012 mM for 2-methylcyclohexanone [Donoghue 1976]; 0.14 mM for Norcamphor [Donoghue 1976]; 0.17 mM for Cyclohexan-1,2-dione [Donoghue 1976]; 0.2 mM for Cycloheptanone [Donoghue 1976]; 0.39 mM for 4-Hydroxycyclohexanone [Donoghue 1976]; 0.64 mM for dihydrocarvone [Donoghue 1976]; 1 mM for (+)-Camphor [Donoghue 1976]; 1.8 mM for Cyclooctanone [Donoghue 1976]; 0.00071 mM for NADPH (recombinant engineered enzyme expressed in Pichia pastoris, pH 8.0, temperature not specified in the publication) [Li 2021]; 0.0011 mM for NADPH (recombinant engineered enzyme expressed in Escherichia coli, pH 8.0, temperature not specified in the publication) [Li 2021]; 0.026 mM for pyrmetazole (recombinant engineered enzyme expressed in Pichia pastoris, pH 8.0, temperature not specified in the publication) [Li 2021]
KM in Acinetobacter sp.: 0.028 mM for pyrmetazole (recombinant engineered enzyme expressed in Escherichia coli, pH 8.0, temperature not specified in the publication) [Li 2021]; 0.0041 mM for cyclohexanone (wild-type, pH 7.7, 25°C) [Maxel 2020]; 0.0056 mM for cyclohexanone (mutant A245G/A288V, pH 7.7, 25°C) [Maxel 2020]; 0.0366 mM for NADPH (wild-type, pH 7.7, 25°C) [Maxel 2020]; 0.0433 mM for NADPH (mutant A245G/A288V, pH 7.7, 25°C) [Maxel 2020]
kcat in Acinetobacter sp.: 0.227 s-1 for epsilon-thiocaprolactone (substrate inactivates enzyme after a few turnovers) [Latham 1987]; 0.24 s-1 for delta-thiovalerolactone (substrate inactivates enzyme after a few turnovers) [Latham 1987]; 0.683 s-1 for gamma-thiobutyrolactone (substrate inactivates enzyme after a few turnovers) [Latham 1987]; 2.38 s-1 for ethylene monothiocarbonate (substrate inactivates enzyme after a few turnovers) [Latham 1987]; 8.4 s-1 for 2-methylcyclohexyl boronic acid [Latham 1986a]; 0.683 s-1 for cis-hex-2-enyl phenyl selenide [Latham 1986b]; 0.917 s-1 for trans-hex-2-enyl phenyl selenide [Latham 1986b]; 9.75 s-1 for phenyl propargyl selenide [Latham 1986b]; 30.3 s-1 for cyclohexanone [Ryerson 1982]; 0.43 s-1 for cyclohexanone (mutant T187A, pH 7.5, 25°C) [Fordwour 2018]; 0.43 s-1 for cyclohexanone (mutant W490F, pH 7.5, 25°C) [Fordwour 2018]; 6.5 s-1 for cyclohexanone (wild-type, pH 7.5, 25°C) [Fordwour 2018]; 0.34 s-1 for NADPH (recombinant engineered enzyme expressed in Escherichia coli, pH 8.0, temperature not specified in the publication) [Li 2021]; 0.35 s-1 for pyrmetazole (recombinant engineered enzyme expressed in Escherichia coli, pH 8.0, temperature not specified in the publication) [Li 2021]; 0.82 s-1 for NADPH (recombinant engineered enzyme expressed in Pichia pastoris, pH 8.0, temperature not specified in the publication) [Li 2021]; 1.12 s-1 for pyrmetazole (recombinant engineered enzyme expressed in Pichia pastoris, pH 8.0, temperature not specified in the publication) [Li 2021]; 9.67 s-1 for NADPH (mutant A245G/A288V, pH 7.7, 25°C) [Maxel 2020]; 11.6 s-1 for cyclohexanone (mutant A245G/A288V, pH 7.7, 25°C) [Maxel 2020]; 12.9 s-1 for cyclohexanone (wild-type, pH 7.7, 25°C) [Maxel 2020]; 13.5 s-1 for NADPH (wild-type, pH 7.7, 25°C) [Maxel 2020]
kcat/KM in Acinetobacter sp.: 12.5 mM-1 s-1 for pyrmetazole (recombinant engineered enzyme expressed in Escherichia coli, pH 8.0, temperature not specified in the publication) [Li 2021]; 43.4 mM-1 s-1 for pyrmetazole (recombinant engineered enzyme expressed in Pichia pastoris, pH 8.0, temperature not specified in the publication) [Li 2021]; 304 mM-1 s-1 for NADPH (recombinant engineered enzyme expressed in Escherichia coli, pH 8.0, temperature not specified in the publication) [Li 2021]; 1154 mM-1 s-1 for NADPH (recombinant engineered enzyme expressed in Pichia pastoris, pH 8.0, temperature not specified in the publication) [Li 2021]; 220 mM-1 s-1 for NADPH (mutant A245G/A288V, pH 7.7, 25°C) [Maxel 2020]; 370 mM-1 s-1 for NADPH (wild-type, pH 7.7, 25°C) [Maxel 2020]; 2050 mM-1 s-1 for cyclohexanone (mutant A245G/A288V, pH 7.7, 25°C) [Maxel 2020]; 3150 mM-1 s-1 for cyclohexanone (wild-type, pH 7.7, 25°C) [Maxel 2020]
Specific activity in Acinetobacter sp.: 2.1 µmol/min/mg [Trudgill 1990]; 8-10 µmol/min/mg (partially purified enzyme, substrate 4-methylcyclohexanone) [Latham 1987]; 21 µmol/min/mg (purified enzyme) [Donoghue 1976]; 14 µmol/min/mg (purified recombinant His-tagged enzyme expressed in yeast) [Cheesman 2001]; 15 µmol/min/mg (purified native enzyme) [Cheesman 2001]; 19.9 µmol/min/mg (purified recombinant His-tagged enzyme expressed in E. coli) [Cheesman 2001]; 1.4 µmol/min/mg (H163Q mutant enzyme) [Cheesman 2003]; 5.4 µmol/min/mg (H96Q mutant enzyme) [Cheesman 2003]; 15.9 µmol/min/mg (wild type enzyme) [Cheesman 2003]
Function in Acinetobacter sp.: metabolism (residue T187 is critical for locking NADP+ in a configuration that dramatically accelerates O2 activation by the reduced flavin. W490 also promotes O2 activation (albeit less so than T187) and accelerates the reaction between the C4a-peroxyflavin and cyclohexanone) [Fordwour 2018]
Localisation in Acinetobacter sp.: soluble [Cheesman 2003]
Variants in Acinetobacter sp.: His-tagged recombinant enzyme expressed in Escherichia coli is, despite the tag, similar to the wild-type enzyme, whereas the recombinant His-tagged enzyme expressed in yeast is posttranslationally modified, Escherichia coli is the preferred expression system [Cheesman 2001]; H113Q (only minor effects on activity) [Cheesman 2003]; H162Q (only minor effects on activity) [Cheesman 2003]; H163Q (10fold lower turnover, doubling of Km) [Cheesman 2003]; H200Q (only minor effects on activity) [Cheesman 2003]; H522Q (only minor effects on activity) [Cheesman 2003]; H59Q (not expressed at significant levels) [Cheesman 2003]; H96Q (greatly reduced FAD content, reduced activity) [Cheesman 2003]; F432I (random mutagenesis, the mutant shows altered substrate specificity and increased enantioselectivity compared to the wild-type enzyme) [Mihovilovic 2006]; F432S (random mutagenesis, the mutant shows altered substrate specificity and increased enantioselectivity compared to the wild-type enzyme) [Mihovilovic 2006]; F432Y/K500R (random mutagenesis, the mutant shows altered substrate specificity and increased enantioselectivity compared to the wild-type enzyme) [Mihovilovic 2006]; K78E/F432S (random mutagenesis, the mutant shows altered substrate specificity and increased enantioselectivity compared to the wild-type enzyme) [Mihovilovic 2006]; L426P/A541V (random mutagenesis, the mutant shows altered substrate specificity and increased enantioselectivity compared to the wild-type enzyme) [Mihovilovic 2006]; screening of random mutants of the enzyme against a library of structurally diverse ketones for modifications in the substrate acceptance profile and stereopreference of the enzymatic Baeyer-Villiger biooxidation, improved and/or divergent stereoselectivities are observed for several substrates, overview [Mihovilovic 2006]; T187A (elimination of the hydrogen bond to the phosphate of the nicotinamide mononucleotide half of NADP(H), 15fold reduction in turnover of cyclohexanone. Mutation does not affect the rate of FAD reduction or the coupling efficiency) [Fordwour 2018]; W490F (elimination of the hydrogen bond to the ribose of the nicotinamide mononucleotide half of NADP(H), 15fold reduction in turnover of cyclohexanone. Mutation does not affect the rate of FAD reduction or the coupling efficiency) [Fordwour 2018]; A245G/A288V (variant retains native activity, exhibited about 4.4fold improvement in residual activity after 30°C incubation, and demonstrates about 5fold higher cyclohexanone conversion at 37°C compared to the wild-type) [Maxel 2020]
Variants in Acinetobacter sp.: A245G/A288V/T415C (variant shows improved thermostability at 45°C) [Maxel 2020]; F432I (mutation efficiently reverses the inherent enantiopreference of CHMO in the Baeyer-Villiger oxidation of various 4-phenylcyclohexanone derivatives and 4-alkyl-cyclohexanones, producing a series of substituted lactones with inversed configuration) [Hu 2019]; F432Lm (mutation efficiently reverses the inherent enantiopreference of CHMO in the Baeyer-Villiger oxidation of various 4-phenylcyclohexanone derivatives and 4-alkyl-cyclohexanones, producing a series of substituted lactones with inversed configuration) [Hu 2019]; L435A (mutation efficiently reverses the inherent enantiopreference of CHMO in the Baeyer-Villiger oxidation of various 4-phenylcyclohexanone derivatives and 4-alkyl-cyclohexanones, producing a series of substituted lactones with inversed configuration) [Hu 2019]; L435G (mutation efficiently reverses the inherent enantiopreference of CHMO in the Baeyer-Villiger oxidation of various 4-phenylcyclohexanone derivatives and 4-alkyl-cyclohexanones, producing a series of substituted lactones with inversed configuration) [Hu 2019]
Subunits in Acinetobacter sp.: monomer (1 * 56000, SDS-PAGE) [Ryerson 1982]; monomer [Donoghue 1976]
Molecular weight in Acinetobacter sp.: 56000 Da (native PAGE) [Ryerson 1982]; 59000 Da (low speed sedimentation without reaching equilibrium) [Donoghue 1976]; 60800 Da (wild-type, electrospray mass spectrometry) [Cheesman 2001]; 61620 Da (recombinant His-tagged enzyme expressed in E. coli) [Cheesman 2001]; 61670 Da (recombinant His-tagged enzyme expressed in yeast) [Cheesman 2001]; 61600 Da (mass spectrometry) [Cheesman 2003]
pH optimum in Acinetobacter sp.: 9 [Trudgill 1990, Donoghue 1976]
Temperature optimum in Acinetobacter sp.: 30 °C (assay at) [Ryerson 1982, Donoghue 1976]; 25 °C (assay at) [Sheng 2001]
Storage in Acinetobacter sp.: -20°C, more than 1 year [Trudgill 1990]; apoenzyme and enzyme complexed with 8-hydroxy-5-deazaflavin is stable on ice for several weeks [Manstein 1988]; -25°C, pH 7.1 [Donoghue 1976]
Cloning in Acinetobacter sp.: overexpression in Escherichia coli and Saccharomyces cerevisiae [Chen 1999]; expression in Escherichia coli [Sheng 2001]; expression of His-tagged enzyme in Escherichia coli and Saccharomyces cerevisiae [Cheesman 2001]; expression in Escherichia coli, amino acid and DNA sequence analysis, identification of potential flavin- and nicotinamide-binding sites [Chen 1988]; overexpression in Escherichia coli, amino acid sequence determination [Chen 1988]; expression in bacterial expression system, DNA and amino acid sequence analysis [Kneller 2001]; expressed in Escherichia coli [Cheesman 2003]; overexpression of wild-type and mutants in Escherichia coli [Mihovilovic 2006]; dual expression of alcohol dehydrogenase (from Lactobacillus kefir) and cyclohexanone monooxygenase is achieved in Escherichia coli. Investigation of an approach for optimization of a whole-cell multi-enzyme cascade reaction by applying co-expression of the required cascade enzymes. Using the co-expression strategy, higher conversion values are obtained in whole-cell biocatalysis compared to expression of the cyclohexanone monooxygenase and alcohol dehydrogenase in individual Escherichia coli cells [Kohl 2018]
Purification in Acinetobacter sp.: partially [Latham 1987]; recombinant from Escherichia coli and Saccharomyces cerevisiae [Chen 1999]; recombinant from Escherichia coli [Sheng 2001]; native enzyme and recombinant His-tagged enzyme from Escherichia coli and Saccharomyces cerevisiae [Cheesman 2001]; recombinant from bacterial expression system [Kneller 2001]; recombinant protein [Cheesman 2003]
Application in Acinetobacter sp.: synthesis (production of optically pure sulfoxides by biotransformation in whole cell systems of several sulfides, dithianes and dithiolanes) [Chen 1999]; synthesis (extracellular production of engineered CHMO by Pichia pastoris. The recombinant CHMO shows a higher flavin occupation rate than that produced by Escherichia coli, accompanied by a 3.2fold increase in catalytic efficiency. At a cell density of 150 g/l cell dry weight, a recombinant CHMO production rate of 1,700 U/l is achieved. By directly employing the pH adjusted supernatant as a biocatalyst, 10 g/l of pyrmetazole is almost completely transformed into the corresponding (S)-sulfoxide, with > 99% enantiomeric excess) [Li 2021]; analysis (application of an aerobic, high-throughput growth selection platform in Escherichia coli for the discovery of thermostability enhancing mutations for CHMO. The selection employs growth for the easy readout of CHMO activity in vivo, by requiring nicotinamide adenine dinucleotide phosphate (NADPH)-consuming enzymes to restore cellular redox balance) [Maxel 2020]
Names used in Acinetobacter sp.: CMO [Colonna 1997, Cheesman 2001]; CHMO [Sheng 2001, Mihovilovic 2006, Li 2021]; cyclohexanone:NADPH:oxygen oxidoreductase (lactone-forming) [Cheesman 2003]

References:
[Trudgill 1990] Trudgill, P.W. Cyclohexanone 1,2-monooxygenase from Acinetobacter NCIMB 9871 (1990), Methods Enzymol., 188, 70-77.
[Abril 1989] Abril, O.; Ryerson, C.C.; Walsh, C.; Whitesides, G.M. Enzymatic Baeyer-Villiger type oxidations of ketones catalyzed by cyclohexanone oxygenase (1989), Bioorg. Chem., 17, 41-52.
[Manstein 1988] Manstein, D.J.; Massey, V.; Ghisla, S.; Pai, E.F. Stereochemistry and accessibility of prosthetic groups in flavoproteins (1988), Biochemistry, 27, 2300-2305.
[Latham 1987] Latham, J.A.; Walsh, C. Mechanism-based in activation of the flavoenzyme cyclohexanone oxygenase during oxygenation of cyclic thiol ester substrates (1987), J. Am. Chem. Soc., 109, 3421-3427.
[Latham 1986a] Latham, J.A.; Walsh, C. Retention of configuration in oxidation of a chiral boronic acid by the flavoenzyme cyclihexanone oxygenase (1986), J. Chem. Soc. Chem. Commun., 1986, 527-528.
[Latham 1986b] Latham, J.A.; Branchaud, B.P.; Chen, Y.C.J.; Walsh, C. Allylic and propargylic phenyl selenide oxygenation by cyclohexanone oxygenase: [2,3]-sigmatropic rearrangement of the enzyme-generated selenoxide (1986), J. Chem. Soc. Chem. Commun., 1986, 528-530.
[Branchaud 1985] Branchaud, B.P.; Walsh, C.T. Functional group diversity in enzymatic oxygenation reactions catalyzed by bacterial flavin-containing cyclohexanone oxygenase (1985), J. Am. Chem. Soc., 107, 2153-2161.
[Schwab 1983] Schwab, J.M.; Li, W.; Thomas, L.P. Cyclohexanone oxygenase: stereochemistry, enantioselectivity, and regioselectivity of an enzyme-catalyzed Baeyer-Villiger reaction (1983), J. Am. Chem. Soc., 105, 4800-4808.
[Ryerson 1982] Ryerson, C.C.; Ballou, D.P.; Walsh, C. Mechanistic studies on cyclohexanone oxygenase (1982), Biochemistry, 21, 2644-2655.
[Light 1982] Light, D.R.; Waxman, D.J.; Walsh, C. Studies on the chirality of sulfoxidation catalyzed by bacterial flavoenzyme cyclohexanone monooxygenase and hog liver flavin adenine dinucleotide containing monooxygenase (1982), Biochemistry, 21, 2490-2498.
[Donoghue 1976] Donoghue, N.A.; Norris, D.B.; Trudgill, P.W. The purification and properties of cyclohexanone oxygenase from Nocardia globerula CL1 and Acinetobacter NCIB 9871 (1976), Eur. J. Biochem., 63, 175-192.
[Walsh 1983] Walsh, C.; Branchaud, B.; Fox, B.; Latham, J. Mechanistic studies on mercuric ion reductase and cyclohexanone oxygenase: pharmacologic and toxicologic aspects (1983), Colloq. Ges. Biol. Chem. Mosbach, 34, 140-148.
[Colonna 1997] Colonna, S.; Gaggero, N.; Carrea, G.; Pasta, P. A new enzymic enantioselective synthesis of dialkyl sulfoxides catalyzed by monooxygenases (1997), Chem. Commun. (Camb.), 1997, 439-440.
[Chen 1999] Chen, G.; Kayser, M.M.; Mihovilovic, M.D.; Mrstik, M.E.; Martinez, C.A.; Stewart, J.D. Asymmetric oxidations at sulfur catalyzed by engineered strains that overexpress cyclohexane monooxygenase (1999), New J. Chem., 23, 827-832.
[Sheng 2001] Sheng, D.; Ballou, D.P.; Massey, V. Mechanistic studies of cyclohexanone monooxygenase: chemical properties of intermediates involved in catalysis (2001), Biochemistry, 40, 11156-11167.
[Cheesman 2001] Cheesman, M.J.; Kneller, M.B.; Kelly, E.J.; Thompson, S.J.; Yeung, C.K.; Eaton, D.L.; Rettie, A.E. purification and characterization of hexahistidine-tagged cyclohexanone monooxygenase expressed in Saccharomyces cerevisiae and Escherichia coli (2001), Protein Expr. Purif., 21, 81-86.
[Pasta 1995] Pasta, P.; Carrea, G.; Holland, H.L.; Dallavalle, S. Synthesis of chiral benzyl alkyl sulfoxides by cyclohexanone monooxygenase from Acinetobacter NCIB 9871 (1995), Tetrahedron, 6, 933-936.
[Carrea 1992] Carrea, G.; Redigolo, B.; Riva, S.; Colonna, S.; Gaggero, N.; Battistel, E.; Bianchi, D. Effects of substrate structure on the enantioselectivity and stereochemical course of sulfoxidation catalyzed by cyclohexanone monooxygenase (1992), Tetrahedron, 3, 1063-1068.
[Chen 1988] Chen, Y.C.; Peoples, O.P.; Walsh, C.T. Acinetobacter cyclohexanone monooxygenase: gene cloning and sequence determination (1988), J. Bacteriol., 170, 781-789.
[Kneller 2001] Kneller, M.B.; Cheesman, M.J.; Rettie, A.E. ESI- and MALDI-MS analysis of cyclohexanone monooxygenase from acinetobacter NCIB 9871 (2001), Biochem. Biophys. Res. Commun., 282, 899-903.
[Cheesman 2003] Cheesman, M.J.; Byron Kneller, M.; Rettie, A.E. Critical role of histidine residues in cyclohexanone monooxygenase expression, cofactor binding and catalysis (2003), Chem. Biol. Interact., 146, 157-164.
[Mihovilovic 2006] Mihovilovic, M.D.; Rudroff, F.; Winninger, A.; Schneider, T.; Schulz, F.; Reetz, M.T. Microbial Baeyer-Villiger oxidation: stereopreference and substrate acceptance of cyclohexanone monooxygenase mutants prepared by directed evolution (2006), Org. Lett., 8, 1221-1224.
[Kohl 2018] Kohl, A.; Srinivasamurthy, V.; Boettcher, D.; Kabisch, J.; Bornscheuer, U.T. Co-expression of an alcohol dehydrogenase and a cyclohexanone monooxygenase for cascade reactions facilitates the regeneration of the NADPH cofactor (2018), Enzyme Microb. Technol., 108, 53-58 .
[Fordwour 2018] Fordwour, O.B.; Wolthers, K.R. Active site variants provide insight into the nature of conformational changes that accompany the cyclohexanone monooxygenase catalytic cycle (2018), Arch. Biochem. Biophys., 654, 85-96 .
[Li 2021] Li, Y.; Zheng, Y.; Geng, Q.; Liu, F.; Zhang, Z.; Xu, J.; Yu, H. Secretory expression of cyclohexanone monooxygenase by methylotrophic yeast for efficient omeprazole sulfide bio-oxidation (2021), Bioresour. Bioprocess., 8, 81 .
[Maxel 2020] Maxel, S.; Zhang, L.; King, E.; Acosta, A.; Luo, R.; Li, H. In vivo, high-throughput selection of thermostable cyclohexanone monooxygenase (Chmo) (2020), Catalysts, 10, 935 .
[Hu 2019] Hu, Y.; Wang, J.; Cen, Y.; Zheng, H.; Huang, M.; Lin, X.; Wu, Q. ''Top'' or ''bottom'' switches of a cyclohexanone monooxygenase controlling the enantioselectivity of the sandwiched substrate (2019), Chem. Commun. (Camb.), 55, 2198-2201 .